# KSHV vCCL2 to CCR5 signaling
KEGG network element N01206, Homo sapiens
Type: Pathogen

Definition
vCCL2 -| CCR5

Steps
1. vCCL2 (K4) inhibits CCR5.

Perturbants
- K21657 (vCCL2)  K4; KSHV macrophage inflammatory protein 2

Genes
- CCR5; C-C motif chemokine receptor 5 (GeneID 1234)

Network maps
- Cytokine-cytokine receptor interaction (viruses) (nt06150)

Pathways
- Viral protein interaction with cytokine and cytokine receptor (hsa04061)

Diseases
- Kaposi sarcoma (H00041)

References
- Pontejo SM and Murphy PM. Chemokines encoded by herpesviruses. J Leukoc Biol 102:1199-1217 (2017) doi:10.1189/jlb.4RU0417-145RR
- de Munnik SM et al. Modulation of cellular signaling by herpesvirus-encoded G protein-coupled receptors. Front Pharmacol 6:40 (2015) doi:10.3389/fphar.2015.00040
